Regulon: PurR regulon
Species: Staphylococcus carnosus subsp. carnosus TM300
Database: RegPrecise 3
Biological process: Purine metabolism
Effector: 5-phosphoribosyl 1-pyrophosphate
Regulator family: PurR
Regulator locus tag: Sca_0146
Regulog: PurR - Staphylococcaceae
Regulator type: Transcription factor
Regulation mode: repressor
Size: 13 genes in 3 operons
Method: comparative genomics reconstruction; positions are relative to the first gene's start codon

Regulated operons:
Operon purE-purK-purC-purS-purQ-purL-purF-purM-purN-purH-purD
  Site: TAATTACGTAATTT-(18)-AAAGTTCGATTTTT at -143 (score 9.3)
  purE (Sca_0686): phosphoribosylaminoimidazole carboxylase catalytic subunit
  purK (Sca_0687): phosphoribosylaminoimidazole carboxylase (EC:4.1.1.21)
  purC (Sca_0688): phosphoribosylaminoimidazole-succinocarboxamide synthase (EC:6.3.2.6)
  purS (Sca_0689): phosphoribosylformylglycinamidine synthase, PurS protein
  purQ (Sca_0690): phosphoribosylformylglycinamidine synthase I (EC:6.3.5.3)
  purL (Sca_0691): phosphoribosylformylglycinamidine synthase II (EC:6.3.5.3)
  purF (Sca_0692): amidophosphoribosyltransferase (EC:2.4.2.14)
  purM (Sca_0693): phosphoribosylformylglycinamidine cyclo-ligase (EC:6.3.3.1)
  purN (Sca_0694): phosphoribosylglycinamide formyltransferase (EC:2.1.2.2)
  purH (Sca_0695): phosphoribosylaminoimidazolecarboxamide formyltransferase (EC:2.1.2.3), IMP cyclohydrolase (EC:3.5.4.10)
  purD (Sca_0696): phosphoribosylamine--glycine ligase (EC:6.3.4.13)
Operon purA
  Site: TTTTTACGTACAAT-(18)-ATTGTACGGTTTTT at -272 (score 6.7)
  purA (Sca_2459): adenylosuccinate synthase (EC:6.3.4.4)
Operon folD
  Site: AAAAATCGAACTTT-(18)-AAATTACGTAATTA at -117 (score 9)
  folD (Sca_0685): methylenetetrahydrofolate dehydrogenase (EC:1.5.1.5), methenyltetrahydrofolate cyclohydrolase (EC:3.5.4.9)
